EC 2.7.2.3: phosphoglycerate kinase (BRENDA) (part 6 of 10)
Reaction: ATP + 3-phospho-D-glycerate = ADP + 3-phospho-D-glyceroyl phosphate

Ijeoma, O.; Hollowell, H.N.; Bodnar, M.A.; Britt, B.M. Thermodynamic analysis of the nondenaturational conformational change of bakers yeast phosphoglycerate kinase at 24°C (2008), Arch. Biochem. Biophys., 478, 206-211.
Organisms: Saccharomyces cerevisiae
Thermal stability: 24 °C (two stable, folded conformers with an abrupt conformational transition occurring at 24°C. The transition state thermodynamics for the low- to high-temperature conformational change are calculated from slow-scan-rate differential scanning calorimetry measurements where it is found that the free energy barrier for the conversion is 90 kJ/mol and the transition state possesses a significant unfolding quality)

Varga, A.; Szabo, J.; Flachner, B.; Roy, B.; Konarev, P.; Svergun, D.; Zavodszky, P.; Perigaud, C.; Barman, T.; Lionne, C.; Vas, M. Interaction of human 3-phosphoglycerate kinase with L-ADP, the mirror image of D-ADP (2008), Biochem. Biophys. Res. Commun., 366, 994-1000.
Organisms: Homo sapiens
Substrates and products: L-ADP + 3-phospho-D-glyceroyl phosphate -> ATP + 3-phospho-D-glycerate (L-MgADP is almost as a good substrate for hPGK as the natural D-MgADP)
Inhibitors (-): D-MgADP- (competitive inhibitor with respect to MgATP); L-MgADP- (competitive inhibitor with respect to MgATP)
Ki: 0.035 mM for D-MgADP-; 0.063 mM for L-MgADP-
KM: 0.27 mM for L-ADP (L-MgADP-)
kcat: 685 s-1 for L-ADP (L-MgADP-)
Thermal stability: L-MgADP binds to the specific adenosine-binding site and protects the conformation of hPGK molecule against heat denaturation
Stability: L-MgADP binds to the specific adenosine-binding site and protects the conformation of hPGK molecule against heat denaturation
Names used: hPGK

Gondeau, C.; Chaloin, L.; Varga, A.; Roy, B.; Lallemand, P.; Perigaud, C.; Barman, T.; Vas, M.; Lionne, C. Differences in the transient kinetics of the binding of D-ADP and its mirror image L-ADP to human 3-phosphoglycerate kinase revealed by the presence of 3-phosphoglycerate (2008), Biochemistry, 47, 3462-3473.
Organisms: Homo sapiens
Protein: PGK1 (P00558)
Substrates and products: ADP + 3-phospho-D-glyceroyl phosphate -> ATP + 3-phospho-D-glycerate (molecular modeling study show that the beta-phosphates of D- and L-ADP have different orientations when bound to the active site of human PGK. The difference is unexpected because L-ADP is almost as catalytically competent as D-ADP)
Names used: 3-phosphoglycerate kinase

Szabo, J.; Varga, A.; Flachner, B.; Konarev, P.V.; Svergun, D.I.; Zavodszky, P.; Vas, M. Communication between the nucleotide site and the main molecular hinge of 3-phosphoglycerate kinase (2008), Biochemistry, 47, 6735-6744.
Organisms: Homo sapiens
Protein: PGK1 (P00558)
Substrates and products: ADP + 3-phospho-D-glyceroyl phosphate -> ATP + 3-phospho-D-glycerate (catalytic residue R38, which also binds the substrate 3-phosphoglycerate, is essential in inducing domain closure. Similarly, residues K219, N336, and E343 which interact with the nucleotide substrates are involved in the process of domain closure. The other catalytic residue, K215, covers a large distance during catalysis but has no direct role in domain closure)
Inhibitors (-): diphosphate
Ki: 0.09 mM for diphosphate (mutant enzyme N336A); 0.13 mM for diphosphate (mutant enzyme R38A); 0.14 mM for diphosphate (mutant enzyme E343A); 0.22 mM for diphosphate (wild-type enzyme); 0.51 mM for diphosphate (mutant enzyme K125A); 0.52 mM for diphosphate (mutant enzyme k219A); 1.9 mM for diphosphate (mutant enzyme T375A)
KM: 0.0013 mM for 3-phospho-D-glyceroyl phosphate (mutant enzyme E343A); 0.0022 mM for 3-phospho-D-glyceroyl phosphate (mutant enzyme N336A); 0.003 mM for 3-phospho-D-glyceroyl phosphate (mutant enzyme T375A); 0.0038 mM for 3-phospho-D-glyceroyl phosphate (mutant enzyme K125A); 0.005 mM for 3-phospho-D-glyceroyl phosphate (wild-type enzyme); 0.0077 mM for 3-phospho-D-glyceroyl phosphate (mutant enzyme k219A); 0.1 mM for 3-phospho-D-glycerate (wild-type enzyme); 0.1 mM for ADP (mutant enzyme R38A); 0.11 mM for ATP (wild-type enzyme); 0.12 mM for ADP (wild-type enzyme); 0.15 mM for ADP (mutant enzyme K125A); 0.29 mM for 3-phospho-D-glyceroyl phosphate (mutant enzyme R38A); 0.31 mM for 3-phospho-D-glycerate (mutant enzyme E343A); 0.41 mM for 3-phospho-D-glycerate (mutant enzyme K125A); 0.42 mM for ADP (mutant enzyme N336A); 0.54 mM for 3-phospho-D-glycerate (mutant enzyme N336A); 0.63 mM for 3-phospho-D-glycerate (mutant enzyme T375A); 0.91 mM for ADP (mutant enzyme E343A); 0.96 mM for ATP (mutant enzyme R38A); 1.04 mM for ATP (mutant enzyme T375A); 1.12 mM for ADP (mutant enzyme T375A); 1.34 mM for ATP (mutant enzyme N336A); 1.42 mM for ADP (mutant enzyme k219A); 1.69 mM for ATP (mutant enzyme E343A); 1.72 mM for 3-phospho-D-glycerate (mutant enzyme k219A); 2.47 mM for ATP (mutant enzyme K125A); 4.43 mM for ATP (mutant enzyme k219A); 4.5 mM for 3-phospho-D-glycerate (mutant enzyme R38A)
kcat: 0.45 s-1 for ATP (mutant enzyme R38A); 0.45 s-1 for 3-phospho-D-glycerate (mutant enzyme R38A); 0.48 s-1 for ATP (mutant enzyme K125A); 0.48 s-1 for 3-phospho-D-glycerate (mutant enzyme K125A); 0.78 s-1 for ADP (mutant enzyme K125A); 0.78 s-1 for 3-phospho-D-glyceroyl phosphate (mutant enzyme K125A); 0.9 s-1 for ATP (mutant enzyme k219A); 0.9 s-1 for 3-phospho-D-glycerate (mutant enzyme k219A); 5.25 s-1 for ADP (mutant enzyme k219A); 5.25 s-1 for 3-phospho-D-glyceroyl phosphate (mutant enzyme k219A); 6 s-1 for ATP (mutant enzyme N336A); 6 s-1 for 3-phospho-D-glycerate (mutant enzyme N336A); 6 s-1 for ADP (mutant enzyme R38A); 6 s-1 for 3-phospho-D-glyceroyl phosphate (mutant enzyme R38A); 14.3 s-1 for ATP (mutant enzyme E343A); 14.3 s-1 for 3-phospho-D-glycerate (mutant enzyme E343A); 23.2 s-1 for 3-phospho-D-glyceroyl phosphate (mutant enzyme N336A); 23.3 s-1 for ADP (mutant enzyme N336A); 84 s-1 for ADP (mutant enzyme E343A); 84 s-1 for 3-phospho-D-glyceroyl phosphate (mutant enzyme E343A); 125 s-1 for ATP (mutant enzyme T375A); 125 s-1 for 3-phospho-D-glycerate (mutant enzyme T375A); 675 s-1 for ADP (mutant enzyme T375A); 675 s-1 for 3-phospho-D-glyceroyl phosphate (mutant enzyme T375A); 833 s-1 for ATP (wild-type enzyme); 833 s-1 for 3-phospho-D-glycerate (wild-type enzyme); 2633 s-1 for ADP (wild-type enzyme); 2633 s-1 for 3-phospho-D-glyceroyl phosphate (wild-type enzyme)
Variants: E343A (kcat for reaction with ATP + 3-phosphoglycerate is 58fold lower than wild-type value, kcat for reaction with ADP + 3-phospho-D-glyceroyl phosphate is 31fold lower than wild-type value); K215A (kcat for reaction with ATP + 3-phosphoglycerate is 1735fold lower than wild-type value, kcat for reaction with ADP + 3-phospho-D-glyceroyl phosphate is 3376fold lower than wild-type value); K219A (kcat for reaction with ATP + 3-phosphoglycerate is 925fold lower than wild-type value, kcat for reaction with ADP + 3-phospho-D-glyceroyl phosphate is 502fold lower than wild-type value); N336A (kcat for reaction with ATP + 3-phosphoglycerate is 139fold lower than wild-type value, kcat for reaction with ADP + 3-phospho-D-glyceroyl phosphate is 113fold lower than wild-type value); R38A (kcat for reaction with ATP + 3-phosphoglycerate is 1851fold lower than wild-type value, kcat for reaction with ADP + 3-phospho-D-glyceroyl phosphate is 439fold lower than wild-type value); T375A (kcat for reaction with ATP + 3-phosphoglycerate is 6.7fold lower than wild-type value, kcat for reaction with ADP + 3-phospho-D-glyceroyl phosphate is 3.9fold lower than wild-type value)
Names used: 3-phosphoglycerate kinase; hPGK

White, E.M.; Holland, A.R.; MacDonald, G. Infrared studies reveal unique vibrations associated with the PGK-ATP-3-PG ternary complex (2008), Biochemistry, 47, 84-91.
Organisms: Saccharomyces cerevisiae
Substrates and products: ADP + 3-phospho-D-glyceroyl phosphate -> ATP + 3-phospho-D-glycerate (infrared studies reveal unique vibrations associated with the phosphoglycerate kinase-ATP-3-phosphoglycerate ternary complex)
Names used: PGK

Jang, C.H.; Lee, I.A.; Ha, Y.R.; Lim, J.; Sung, M.K.; Lee, S.J.; Kim, J.S. PGK1 induction by a hydrogen peroxide treatment is suppressed by antioxidants in human colon carcinoma cells (2008), Biosci. Biotechnol. Biochem., 72, 1799-1808.
Organisms: Homo sapiens
Natural substrates and products: phosphoglycerate kinase 1 is induced by hydrogen peroxide in a dose-dependent manner, while its expression is suppressed by a co-treatment with delphinidin (antioxidant). Several antioxidants, including alpha-tocopherol, butylated hydroxytoluene, and Trolox, also inhibit the PGK1 induction caused by hydrogen peroxide
Source tissue: HT-29 cell
Application: analysis (PGK1 might be a potential protein biomarker of intracellular oxidative status)
Names used: PGK1

Beutler, E. PGK deficiency (2007), Br. J. Haematol., 136, 3-11.
Organisms: Homo sapiens
Source tissue: erythrocyte
Application: medicine (the gene encoding the erythrocyte enzyme PGK1, is X-linked. Mutations of this gene may cause chronic haemolysis with or without mental retardation and they may cause myopathies, often with episodes of myoglobinuria, or a combination of these clinical manifestations)
Names used: PGK

Zieker, D.; Koenigsrainer, I.; Traub, F.; Nieselt, K.; Knapp, B.; Schillinger, C.; Stirnkorb, C.; Fend, F.; Northoff, H.; Kupka, S.; Bruecher, B.L.; Koenigsrainer, A. PGK1 a potential marker for peritoneal dissemination in gastric cancer (2008), Cell. Physiol. Biochem., 21, 429-436.
Organisms: Homo sapiens
Source tissue: gastric cancer cell (primary gastric carcinoma, overexpression of PGK1 and its signalling targets may be a expression-pathway in diffuse primary gastric carcinomas promoting peritoneal dissemination and may function as prognostic markers and/or be potential therapeutic targets to prevent the migration of gastric carcinoma cells into the peritoneum)
Names used: PGK1

Szabo, J.; Varga, A.; Flachner, B.; Konarev, P.V.; Svergun, D.I.; Zavodszky, P.; Vas, M. Role of side-chains in the operation of the main molecular hinge of 3-phosphoglycerate kinase (2008), FEBS Lett., 582, 1335-1340.
Organisms: Homo sapiens
Substrates and products: ADP + 3-phospho-D-glyceroyl phosphate -> ATP + 3-phospho-D-glycerate
KM: 0.0005 mM for 3-phospho-D-glyceroyl phosphate (wild-type enzyme); 0.0091 mM for 3-phospho-D-glyceroyl phosphate (mutant enzyme E192A); 0.01 mM for 3-phospho-D-glyceroyl phosphate (mutant enzyme T393A); 0.017 mM for 3-phospho-D-glyceroyl phosphate (mutant enzyme F165A); 0.03 mM for ATP (mutant enzyme S398A); 0.05 mM for 3-phospho-D-glycerate (wild-type enzyme); 0.062 mM for 3-phospho-D-glycerate (mutant enzyme S398A); 0.078 mM for ATP (mutant enzyme S392A); 0.09 mM for ADP (mutant enzyme E192A); 0.1 mM for ADP (mutant enzyme T393A); 0.11 mM for ATP (wild-type enzyme); 0.11 mM for 3-phospho-D-glycerate (mutant enzyme T393del); 0.12 mM for ADP (wild-type enzyme); 0.12 mM for ADP (mutant enzyme F165A); 0.13 mM for ATP (mutant enzyme T393del); 0.24 mM for ATP (mutant enzyme E192A); 0.32 mM for 3-phospho-D-glycerate (mutant enzyme S392A); 0.33 mM for ATP (mutant enzyme F196A); 0.53 mM for 3-phospho-D-glycerate (mutant enzyme E192A); 0.66 mM for ATP (mutant enzyme S392A/T393A); 0.69 mM for 3-phospho-D-glycerate (mutant enzyme F196A); 0.83 mM for ATP (mutant enzyme F165A); 0.86 mM for ATP (mutant enzyme T393A); 0.95 mM for 3-phospho-D-glycerate (mutant enzyme F165A); 0.99 mM for 3-phospho-D-glycerate (mutant enzyme T393A); 1.66 mM for 3-phospho-D-glycerate (mutant enzyme S392A/T393A)
kcat: 0.067 s-1 for ATP (mutant enzyme T393del); 0.067 s-1 for 3-phospho-D-glycerate (mutant enzyme T393del); 16.4 s-1 for ATP (mutant enzyme S392A/T393A); 16.4 s-1 for 3-phospho-D-glycerate (mutant enzyme S392A/T393A); 58 s-1 for ATP (mutant enzyme T393A); 58 s-1 for 3-phospho-D-glycerate (mutant enzyme T393A); 155 s-1 for ATP (mutant enzyme E192A); 155 s-1 for 3-phospho-D-glycerate (mutant enzyme E192A); 200 s-1 for ATP (mutant enzyme S398A); 200 s-1 for 3-phospho-D-glycerate (mutant enzyme S398A); 250 s-1 for ADP (mutant enzyme T393A); 250 s-1 for 3-phospho-D-glyceroyl phosphate (mutant enzyme T393A); 270 s-1 for ATP (mutant enzyme F165A); 270 s-1 for 3-phospho-D-glycerate (mutant enzyme F165A); 575 s-1 for ATP (mutant enzyme S392A); 575 s-1 for 3-phospho-D-glycerate (mutant enzyme S392A); 610 s-1 for ATP (mutant enzyme F196A); 610 s-1 for 3-phospho-D-glycerate (mutant enzyme F196A); 833 s-1 for ATP (wild-type enzyme); 833 s-1 for 3-phospho-D-glycerate (wild-type enzyme); 1130 s-1 for ADP (mutant enzyme E192A); 1130 s-1 for 3-phospho-D-glyceroyl phosphate (mutant enzyme E192A); 1170 s-1 for ADP (mutant enzyme F165A); 1170 s-1 for 3-phospho-D-glyceroyl phosphate (mutant enzyme F165A); 2630 s-1 for ADP (wild-type enzyme); 2630 s-1 for 3-phospho-D-glyceroyl phosphate (wild-type enzyme)
Variants: E192A (kcat/Km for ATP is 11.7fold lower than wild-type enzyme, kcat/3-phosphoglycerate is 58.6fold lower than wild-type value); F165A (kcat/Km for ATP is 23fold lower than wild-type enzyme, kcat/3-phosphoglycerate is 60.7fold lower than wild-type value); F196A (kcat/Km for ATP is 4.2fold lower than wild-type enzyme, kcat/3-phosphoglycerate is 19.3fold lower than wild-type value); S392A (kcat/Km for ATP is 1.03fold lower than wild-type enzyme, kcat/3-phosphoglycerate is 9.4fold lower than wild-type value); S392A/T393A (kcat/Km for ATP is 304fold lower than wild-type enzyme, kcat/3-phosphoglycerate is 1717fold lower than wild-type value); S398A (kcat/Km for ATP is 1.13fold lower than wild-type enzyme, kcat/3-phosphoglycerate is 5.3fold lower than wild-type value); T393A (kcat/Km for ATP is 113fold lower than wild-type enzyme, kcat/3-phosphoglycerate is 288fold lower than wild-type value); T393del (kcat/Km for ATP is 14615fold lower than wild-type enzyme, kcat/3-phosphoglycerate is 27869fold lower than wild-type value)
Names used: 3-phosphoglycerate kinase; hPGK

Honda, J.Y.; Kobayashi, I.; Kiyoshima, T.; Yamaza, H.; Xie, M.; Takahashi, K.; Enoki, N.; Nagata, K.; Nakashima, A.; Sakai, H. Glycolytic enzyme Pgk1 is strongly expressed in the developing tooth germ of the mouse lower first molar (2008), Histol. Histopathol., 23, 423-432.
Organisms: Mus musculus
Substrates and products: Pgk1 plays some functional roles in the development of tooth germ and other embryonic organs by forming protein complex with glyceraldehyde-3-phosphate dehydrogenase
Source tissue: tooth germ (of the mouse lower first molar. Strong expression of Pgk1 mRNA in the odontogenic epithelial cells and surrounding mesenchymal cells of the tooth germ from embryonic day 10.5 to embryonic day 18.0)
Names used: PGK1; phosphoglycerate kinase 1

Tang, S.J.; Ho, M.Y.; Cho, H.C.; Lin, Y.C.; Sun, G.H.; Chi, K.H.; Wang, Y.S.; Jhou, R.S.; Yang, W.; Sun, K.H. Phosphoglycerate kinase 1-overexpressing lung cancer cells reduce cyclooxygenase 2 expression and promote anti-tumor immunity in vivo (2008), Int. J. Cancer, 123, 2840-2848.
Organisms: Mus musculus
Source tissue: lung cancer cell (there is no significant difference in cell proliferation between parental Lewis lung carcinoma (LLC-1) and LLC-1 transduced with PGK-1. Overexpression of PGK-1 in LLC-1 reduces the COX-2 expression, and, in turn, affects prostaglandin E2, cell invasion, angiogenesis, and the immune functions, and finally inhibit the tumor progression)
Application: medicine (PGK-1 may be an important therapeutic target for pharmacological or gene therapy intervention in non-small cell lung carcinoma)
Names used: PGK-1; phosphoglycerate kinase 1

Haanstra, J.R.; Stewart, M.; Luu, V.D.; van Tuijl, A.; Westerhoff, H.V.; Clayton, C.; Bakker, B.M. Control and regulation of gene expression: quantitative analysis of the expression of phosphoglycerate kinase in bloodstream form Trypanosoma brucei (2008), J. Biol. Chem., 283, 2495-2507.
Organisms: Trypanosoma brucei
Source tissue: bloodstream form quantitative analysis of the expression of phosphoglycerate kinase in bloodstream form

Wu, S.; Storey, J.M.; Storey, K.B. Phosphoglycerate kinase 1 expression responds to freezing, anoxia, and dehydration stresses in the freeze tolerant wood frog, Rana sylvatica (2008), J. Exp. Zool. Part A Ecol. Genet. Physiol., 311A, 57-67.
Organisms: Lithobates sylvaticus
Protein: Q9DG72
Source tissue: brain (approximately 2fold increase in pgk1 transcripts in brain of frozen frogs. PGK1 protein levels rise by 3- to 5fold within 4-8 hr of freezing); liver (freezing elevates pgk1 transcripts in liver); skin (freezing does not elevate pgk1 transcripts in skin)
Names used: PGK1; phosphoglycerate kinase 1

Zhao, W.; Pao, S.; Malik, F.; Soh, J.; Fernandez, S.; Chirico, W.J. A sandwich ELISA for phosphoglycerate kinase (2008), J. Immunoassay Immunochem., 29, 220-233.
Organisms: Homo sapiens
Source tissue: blood serum (of 10 cancer patients whose serum is tested, 3 of 4 with pancreatic cancer have 65-900% higher levels of PGK1 than that found in normal serum); HeLa cell
Application: analysis (development of a sensitive sandwich ELISA using an immuno-affinity-purified chicken polyclonal antibody for capturing PGK1 and an immuno-affinity-purified rabbit polyclonal antibody for detecting it. The sandwich ELISA can be used to quantify PGK1 levels in conditioned media of cell cultures for in vitro PGK1 export studies and in human serum for potential use ascreen for cancer)
Names used: PGK1

Wang, E.H.; Dai, S.D.; Qi, F.J.; Hong-Tao, X.; Wei, Q. Gene expression and clonality analysis of the androgen receptor and phosphoglycerate kinase genes in polygonal cells and cuboidal cells in so-called pulmonary sclerosing hemangioma (2007), Mod. Pathol., 20, 1208-1215.
Organisms: Homo sapiens
Source tissue: pulmonary sclerosing hemangioma cell (clonality analysis of pulmonary sclerosis hemangioma samples with androgen receptor and phosphoglycerate kinase gene polymorphisms and an analysis of gene expression demonstrate that polygonal and surface cuboidal cells in pulmonary sclerosing hemangioma likely arise from a common progenitor)

Svaasand, E.K.; Aasly, J.; Landsem, V.M.; Klungland, H. Altered expression of PGK1 in a family with phosphoglycerate kinase deficiency (2007), Muscle Nerve, 36, 679-684.
Organisms: Homo sapiens
Protein: PGK1 (P00558)
Application: medicine (the X-linked recessive disease phosphoglycerate kinase deficiency is caused by altered expression of the PGK1 enzyme, which causes muscle stiffness, hemolytic anemia, and mental retardation. The PGK1 gene is charaterized in a family of two brothers, two sisters, and their parents. A single mutation in exon 6, which is associated with the pattern of inheritance of PGK1 deficiency, is observed. This silent G213G mutation is localized to the conserved exon-intron boundary. A method for quantification of PGK1 mRNA is developed. A marked reduction in PGK1 mRNA is demonstrated in both brothers with the disease. A smaller decrease in PGK1 expression is observed in one sister with symptoms of PGK deficiency and in her mother. Only the normal PGK1 allele is expressed in the two heterozygous women. Whereas most known PGK1 mutations cause amino acid alterations, this study indicates that inhibition of the transcription mechanism is the cause of PGK deficiency)
Names used: PGK1

Gondeau, C.; Chaloin, L.; Lallemand, P.; Roy, B.; Perigaud, C.; Barman, T.; Varga, A.; Vas, M.; Lionne, C.; Arold, S.T. Molecular basis for the lack of enantioselectivity of human 3-phosphoglycerate kinase (2008), Nucleic Acids Res., 36, 3620-3629.
Organisms: Homo sapiens
Protein: PGK1 (P00558) (recombinantly expressed in Escherichia coli)
Substrates and products: ADP + 3-phospho-D-glyceroyl phosphate -> ATP + 3-phospho-D-glycerate
Crystal structure: vapour diffusion in hanging drop method. Crystal structures of hPGK in its free state, or bound to L-ADP, D-ADP, D-CDP or L-CDP
Names used: 3-phosphoglycerate kinase; hPGK

Sawyer, G.M.; Monzingo, A.F.; Poteet, E.C.; OBrien, D.A.; Robertus, J.D. X-ray analysis of phosphoglycerate kinase 2, a sperm-specific isoform from Mus musculus (2008), Proteins, 71, 1134-1144.
Organisms: Mus musculus
Protein: Pgk2 (P09041)
Source tissue: sperm (phosphoglycerate kinase 2 is a sperm-specific isoform)
Crystal structure: crystallized in three forms: as the apoenzyme, as a complex with 3-phosphoglycerate, and as a complex with 3-phosphoglycerate and ATP. The crystal structures are solved to 2.7, 2.0, and 2.7 A resolutions, respectively
Cloning: overexpression in Escherichia coli
Names used: PGK2; phosphoglycerate kinase 2

Wang, C.; Yuan, C.; Zhang, L.; Wu, C.; Li, N. Differential gene expression of phosphoglyceric kinase (PGK) and hypoxic adaptation in chicken (2007), Sci. China C Life Sci., 50, 335-342.
Organisms: Gallus gallus
Protein: Tibetan chicken and two lowland breeds (White Leghorn and Shouguang chicken)
Natural substrates and products: single-nucleotide polymorphisms is an adaptation to the external anoxic environment
Source tissue: embryo (single-nucleotide polymorphisms is an adaptation to the external anoxic environment)

Hishikawa, Y.; An, S.; Yamamoto-Fukuda, T.; Shibata, Y.; Koji, T. Improvement of in situ PCR by optimization of PCR cycle number and proteinase k concentration: localization of x chromosome-linked phosphoglycerate kinase-1 gene in mouse reproductive organs (2009), Acta Histochem. Cytochem., 42, 15-21.
Organisms: Mus musculus
Localisation: nucleus
Source tissue: germ cell; granulosa cell (ovary); ovary (2fold higher level than in testis); testis
Application: analysis (in situ PCR is useful for detecting PGK-1 gene in paraffin-embedded sections under optimized conditions of both PCR cycle number and proteinase K concentration)
Names used: PGK-1; X chromosome-linked phosphoglycerate kinase-1

Osvath, S.; Quynh, L.M.; Smeller, L. Thermodynamics and kinetics of the pressure unfolding of phosphoglycerate kinase (2009), Biochemistry, 48, 10146-10150.
Organisms: Saccharomyces cerevisiae
Substrates and products: pressure-jump unfolding kinetics of phosphoglycerate kinase at pressures between 50 and 150 MPa and time dependence of the conformational state of the protein followed by tryptophan fluorescence measurements from 30 s to 2 h: the activation volumes of the unfolding reaction are negative for the folded-intermediate, intermediate-unfolded, and unfolded-intermediate transitions
Storage: -80°C, 50 mM Tris buffer, 1 mM EDTA, 1 mM DTT, pH 7.8
Cloning: histidine-tagged PGK
Names used: PGK; phosphoglycerate kinase

Varga, A.; Lionne, C.; Lallemand, P.; Szabo, J.; Adamek, N.; Valentin, C.; Vas, M.; Barman, T.; Chaloin, L. Direct kinetic evidence that lysine 215 is involved in the phospho-transfer step of human 3-phosphoglycerate kinase (2009), Biochemistry, 48, 6998-7008.
Organisms: Homo sapiens
Substrates and products: 3-phospho-D-glycerate <=> ADP + 3-phospho-D-glyceroyl 1-phosphate; ADP + 3-phospho-D-glyceroyl 1-phosphate <=> ATP + 3-phospho-D-glycerate
Metals and ions: Mg2+
KM: 0.017 mM for ATP (wild-type, at 4°C, in 30% methanol, 20 mM triethanolamine, pH 7.5, 0.1 M potassium acetate, and 1 mM free Mg2+); 0.077 mM for ADP (wild-type, at 4°C, in 30% methanol, 20 mM triethanolamine, pH 7.5, 0.1 M potassium acetate, and 1 mM free Mg2+); 0.126 mM for ADP (mutant K215A, at 4°C, in 30% methanol, 20 mM triethanolamine, pH 7.5, 0.1 M potassium acetate, and 1 mM free Mg2+); 1.6 mM for ATP (mutant K215A, at 4°C, in 30% methanol, 20 mM triethanolamine, pH 7.5, 0.1 M potassium acetate, and 1 mM free Mg2+)
kcat: 0.05 s-1 for ATP (mutant K215A, at 4°C, in 30% methanol, 20 mM triethanolamine, pH 7.5, 0.1 M potassium acetate, and 1 mM free Mg2+); 0.06 s-1 for ADP (mutant K215A, at 4°C, in 30% methanol, 20 mM triethanolamine, pH 7.5, 0.1 M potassium acetate, and 1 mM free Mg2+); 0.48 s-1 for ATP (mutant K215A, at 20°C, in methanol-free buffer, 20 mM triethanolamine, pH 7.5, 0.1 M potassium acetate, and 1 mM free Mg2+); 0.78 s-1 for ADP (mutant K215A, at 20°C, in methanol-free buffer, 20 mM triethanolamine, pH 7.5, 0.1 M potassium acetate, and 1 mM free Mg2+); 2.48 s-1 for ATP (wild-type, at 4°C, in 30% methanol, 20 mM triethanolamine, pH 7.5, 0.1 M potassium acetate, and 1 mM free Mg2+); 200 s-1 for ADP (wild-type, at 4°C, in 30% methanol, 20 mM triethanolamine, pH 7.5, 0.1 M potassium acetate, and 1 mM free Mg2+); 833 s-1 for ATP (wild-type, at 20°C, in methanol-free buffer, 20 mM triethanolamine, pH 7.5, 0.1 M potassium acetate, and 1 mM free Mg2+); 2633 s-1 for ADP (wild-type, at 20°C, in methanol-free buffer, 20 mM triethanolamine, pH 7.5, 0.1 M potassium acetate, and 1 mM free Mg2+)
kcat/KM: 0.03 mM-1 s-1 for ATP (mutant K215A, at 4°C, in 30% methanol, 20 mM triethanolamine, pH 7.5, 0.1 M potassium acetate, and 1 mM free Mg2+); 0.48 mM-1 s-1 for ADP (mutant K215A, at 4°C, in 30% methanol, 20 mM triethanolamine, pH 7.5, 0.1 M potassium acetate, and 1 mM free Mg2+); 150 mM-1 s-1 for ATP (wild-type, at 4°C, in 30% methanol, 20 mM triethanolamine, pH 7.5, 0.1 M potassium acetate, and 1 mM free Mg2+); 2600 mM-1 s-1 for ADP (wild-type, at 4°C, in 30% methanol, 20 mM triethanolamine, pH 7.5, 0.1 M potassium acetate, and 1 mM free Mg2+)
Variants: K215A (kinetics of substrate binding and the associated protein isomerization steps are fast and identical for the wild-type and mutant K215A. Has a low inherent phosphotransferase activity, with the mutant the conserved Arg 65 replaces the missing Lys 215 by helping to position the transferable phospho group during the reaction. In the mutant the closed conformation of the enzyme is stabilized by a salt bridge between Asp 218 and Arg 170 rather than Arg 65 in the wild-type PGK)
Names used: 3-phosphoglycerate kinase; PGK

Danshina, P.V.; Geyer, C.B.; Dai, Q.; Goulding, E.H.; Willis, W.D.; Kitto, G.B.; McCarrey, J.R.; Eddy, E.M.; OBrien, D.A. Phosphoglycerate kinase 2 (PGK2) is essential for sperm function and male fertility in mice (2010), Biol. Reprod., 82, 136-145.
Organisms: Mus musculus
Substrates and products: 3-phospho-D-glycerate -> ADP + 3-phospho-D-glyceroyl 1-phosphate
Cofactors: ATP
Function: malfunction (targeted disruption of Pgk2 by homologous recombination eliminates PGK activity in sperm and testis, and severely impairs male fertility, but does not block spermatogenesis. Mating behavior, reproductive organ weights (testis, excurrent ducts, and seminal vesicles), testis histology, sperm counts, and sperm ultrastructure are indistinguishable between Pgk2(-/-) and wild-type mice. Sperm motility and ATP levels are markedly reduced in males lacking PGK2. Pgk2(-/-) males sire occasional pups. Alternative pathways that bypass the PGK step of glycolysis exist. One of these bypass enzymes, acylphosphatase, is active in mouse sperm, perhaps contributing to phenotypic differences between mice lacking GAPDHS or PGK2); physiological function (PGK2 is not required for completion of spermatogenesis, but is essential for sperm motility and male fertility)
Source tissue: sperm; testis
Cloning: 129S6/SvEvTac genomic DNA fragments inserted into vector pUCBM21
Names used: PGK2; phosphoglycerate kinase 2

Wang, J.; Ying, G.; Wang, J.; Jung, Y.; Lu, J.; Zhu, J.; Pienta, K.J.; Taichman, R.S. Characterization of phosphoglycerate kinase-1 expression of stromal cells derived from tumor microenvironment in prostate cancer progression (2010), Cancer Res., 70, 471-480.
Organisms: Homo sapiens
Function: physiological function (PGK1 helps support the interactions between cancer and its microenvironment. A direct and facilitating relationship between CXCL12 and PGK1 levels in the tumor stroma, overexpression of PGK1 increases expression of CXCL12 compared with controls, whereas reducing PGK1 expression decreases expression of CXCL12 levels by cancer-associated fibroblasts. Coimplantation of PGK1-overexpressing fibroblasts with prostate tumor cells promote tumor cell growth in vivo. PGK1 expression in normal fibroblasts stimulates PCalpha proliferation and invasion. Expression of PGK1 and CXCL12 by normal fibroblasts contributes to expression of cancer-associated fibroblast phenotype. Reduced CXCR4 levels in normal fibroblasts that overexpress PGK1)
Expression: down-regulated (reduced CXCL12 expression inhibits PGK1 expression by cancer-associated fibroblasts); up-regulated (PGK1 expression is upregulated in cancer-associated fibroblasts versus normal fibroblasts derived from the prostate peripheral zone. Overexpression of CXCL12 in normal fibroblasts and cancer-associated fibroblasts enhances secretion of PGK1 compared with controls)
Source tissue: PC-3 cell; prostate (normal or cancer-associated fibroblasts)
Cloning: normal or cancer-associated fibroblasts infected with the PGK1 or CXCL12 expressing vector
Names used: PGK1; phosphoglycerate kinase-1

Patwa, T.H.; Li, C.; Poisson, L.M.; Kim, H.Y.; Pal, M.; Ghosh, D.; Simeone, D.M.; Lubman, D.M. The identification of phosphoglycerate kinase-1 and histone H4 autoantibodies in pancreatic cancer patient serum using a natural protein microarray (2009), Electrophoresis, 30, 2215-2226.
Organisms: Homo sapiens
Function: physiological function (phosphoglycerate kinase-1 and histone H4 elicit a significant differential humoral response in cancer sera compared with age- and sex-matched sera from normal patients and patients with chronic pancreatitis and diabetes)
Source tissue: MiaPaCa cell; pancreatic adenocarcinoma cell line
Names used: PGK-1; phosphoglycerate kinase-1

Encalada, R.; Rojo-Dominguez, A.; Rodriguez-Zavala, J.S.; Pardo, J.P.; Quezada, H.; Moreno-Sanchez, R.; Saavedra, E. Molecular basis of the unusual catalytic preference for GDP/GTP in Entamoeba histolytica 3-phosphoglycerate kinase (2009), FEBS J., 276, 2037-2047.
Organisms: Entamoeba histolytica, Entamoeba histolytica HM1:IMSS, Saccharomyces cerevisiae, Saccharomyces cerevisiae BY4741
Protein: HM1:IMSS [Entamoeba histolytica, Entamoeba histolytica HM1:IMSS]
Substrates and products: 3-phospho-D-glycerate <=> ADP + 3-phospho-D-glyceroyl 1-phosphate [Saccharomyces cerevisiae, Saccharomyces cerevisiae BY4741]; ADP + 3-phospho-D-glyceroyl 1-phosphate <=> ATP + 3-phospho-D-glycerate [Saccharomyces cerevisiae, Entamoeba histolytica, Saccharomyces cerevisiae BY4741, Entamoeba histolytica HM1:IMSS]; ATP + 3-phospho-D-glycerate <=> ADP + 3-phospho-D-glyceroyl 1-phosphate [Entamoeba histolytica, Entamoeba histolytica HM1:IMSS]; GTP + 3-phospho-D-glycerate -> GDP + 1,3-diphosphoglycerate [Entamoeba histolytica, Entamoeba histolytica HM1:IMSS]
Cofactors: ADP [Saccharomyces cerevisiae]; ATP (exhibits 2.5times higher activity with ATP compared with GTP) [Saccharomyces cerevisiae]; GTP [Saccharomyces cerevisiae]
Metals and ions: MgCl2 [Entamoeba histolytica]
KM: 0.28 mM for ADP (recombinant purified mutant Y239F/E309M, at 37°C, pH 7.0) [Entamoeba histolytica]; 0.348 mM for GTP (recombinant purified mutant Y239F/E309M, at 37°C, pH 7.0) [Entamoeba histolytica]; 0.42 mM for ATP (wild-type, in cytosolic-enriched cellular extracts, at 37°C, pH 7.0) [Saccharomyces cerevisiae]; 0.5 mM for ADP (wild-type, in cytosolic-enriched cellular extracts, at 37°C, pH 7.0) [Saccharomyces cerevisiae]; 0.587 mM for ATP (recombinant purified mutant Y239F/E309M, at 37°C, pH 7.0) [Entamoeba histolytica]; 0.637 mM for ATP (recombinant purified mutant E309M, at 37°C, pH 7.0) [Entamoeba histolytica]; 1.104 mM for ATP (recombinant purified mutant V311L, at 37°C, pH 7.0) [Entamoeba histolytica]; 1.313 mM for ATP (recombinant purified mutant E309Q, at 37°C, pH 7.0) [Entamoeba histolytica]; 1.439 mM for ATP (recombinant purified wild-type, at 37°C, pH 7.0) [Entamoeba histolytica]; 1.606 mM for ADP (recombinant purified mutant E309M, at 37°C, pH 7.0) [Entamoeba histolytica]; 1.696 mM for ADP (recombinant purified mutant V311L, at 37°C, pH 7.0) [Entamoeba histolytica]; 1.723 mM for ADP (recombinant purified mutant E309Q, at 37°C, pH 7.0) [Entamoeba histolytica]; 2.016 mM for ADP (recombinant purified wild-type, at 37°C, pH 7.0) [Entamoeba histolytica]; 2.244 mM for ATP (recombinant purified mutant Y239F, at 37°C, pH 7.0) [Entamoeba histolytica]; 2.693 mM for ADP (recombinant purified mutant Y239F, at 37°C, pH 7.0) [Entamoeba histolytica]; 5 mM for ATP (wild-type, in cytosolic-enriched cellular extracts, at 37°C, pH 7.0) [Entamoeba histolytica]; 7.4 mM for ADP (wild-type, in cytosolic-enriched cellular extracts, at 37°C, pH 7.0) [Entamoeba histolytica]
Localisation: cytosol [Saccharomyces cerevisiae, Entamoeba histolytica]
Variants: E309M (increases catalytic efficiency (Vm/Km) with ADP/ATP as a result of both, increased Vm and decreased Km values) [Entamoeba histolytica]; E309Q (increases catalytic efficiency (Vm/Km) with ADP/ATP as a result of both, increased Vm and decreased Km values) [Entamoeba histolytica]; V311L (increases catalytic efficiency (Vm/Km) with ADP/ATP as a result of both, increased Vm and decreased Km values. Is monomeric as the wild-type) [Entamoeba histolytica]; Y239F (increases catalytic efficiency (Vm/Km) with ADP/ATP as a result of both, increased Vm and decreased Km values) [Entamoeba histolytica]; Y239F/E309M (higher catalytic efficiency in the double mutant is achieved mainly due to an increased affinity for ADP/ATP with a concomitant diminished affinity for GDP/GTP. Is monomeric as the wild-type) [Entamoeba histolytica]
Subunits: monomer [Entamoeba histolytica]
Thermal stability: 50 °C (wild-type, mutants V311L and Y239F/E309Q incubated for 1-12 min do not show drastic reductions in activity at 50°C. 30% of their initial activities decay after 1 min incubation at 60°C) [Entamoeba histolytica]
Storage: -22°C, 50% glycerol (v/v), 4-7 months [Entamoeba histolytica]
Cloning: mutant proteins cloned into the pGEM-T-easy vector, further cloned into the pET28 expression vector, wild-type and mutants overexpressed as N-terminal histidine-tailed recombinant proteins in Escherichia coli BL21DE3pLysS cells [Entamoeba histolytica]
Purification: wild-type and mutants purified by metal-affinity chromatography, mutants purified more than 98% [Entamoeba histolytica]
Names used: 3-phosphoglycerate kinase [Saccharomyces cerevisiae, Entamoeba histolytica]; PGK [Saccharomyces cerevisiae, Entamoeba histolytica]